Candidate Drosophila melanogaster genes, from OCR of the figure and alias matching: aub, piwi, zuc, squ

Caption: piRNA biogenesis and transposon silencing in the germline and soma. The mechanisms that drive piRNA biogenesis and transposon silencing are not well understood. Here we summarize speculative models based on the available data. (A) Ping-pong amplification in the germline. Transcripts from functional transposons (blue) and piRNA clusters (blue and red) are exported from the nucleus. Aub, preprogrammed with piRNAs generated through the primary biogenesis pathway, cleaves complementary transposon and cluster transcripts (blue), yielding randomly sized RNA fragments that bind Ago3. 3′-end trimming produces mature Ago3-sense strand piRNA complexes, which cleave anti-sense cluster transcripts (red). The resulting fragments bind to Aub and 3′-end processing generates anti-sense piRNAs, completing the amplification cycle. (B) Primary piRNA biogenesis in the soma. Anti-sense precursor transcripts (red) from flam and other uni-strand clusters are cleaved by Zuc to produce intermediate species that bind to Piwi. 3′ processing generates mature anti-sense piRNAs. (C) Primary piRNA biogenesis in the germline. Long-sense (blue) and anti-sense (red) precursor transcripts from piRNA clusters are cleaved by sequence-independent nucleases, which could include Zucchini (Zuc) and/or Squash (Squ), producing intermediates that bind Ago3 and Aub. Processing and modification of the 3′ ends generates mature piRNA complexes that drive that ping-pong amplification loop. (D) Potential modes of piRNA-mediated transposon silencing. (1) Transcriptional silencing of target transposons. piRNAs bound to Piwi, which accumulates in the nucleus, direct heterochromatin assembly at target elements. (2) Post-transcriptional target destruction. Transposon transcripts are recognized by Aub–piRNA complexes in the nuage, which catalyze homology-dependent cleavage. (3) Aub–piRNA complexes bind transposon transcripts and repress translation.
Paper: piRNAs, transposon silencing, and Drosophila germline development. Jaspreet S. Khurana, et al. J Cell Biol. 2010 Nov 29;191(5):905-913. PMC2995163, F1
Pathway figure: piRNA biogenesis and transposon silencing in the germline and soma
